# CHRM3
Type: protein
Organism: Homo sapiens
Identifier: P20309
Protein name: Muscarinic acetylcholine receptor M3

Curated causal relations that act on it:
1. (+)-pilocarpine (chemical) up-regulates the activity of CHRM3 by chemical activation.
  Evidence (PMID 9224827; Cricetulus griseus, CHO cell): We investigated whether the allosteric modulators can also increase the affinity of receptors for their agonists. Twelve agonists and five allosteric modulators were tested in experiments on membranes of CHO cells that had been stably transfected with genes for the M1-M4 receptor subtypes. Affinities of agonists for the M1–M4 receptor subtypes were determined according to the ability of the agonist to inhibit [3H]NMS binding in the presence of 0.5 mM GTP; in this way, the low affinity binding of agonists was measured.The computed pKi and nH values are summarized in Table 2.
2. 1-methyl-3,6-dihydro-2H-pyridine-5-carboxylic acid prop-2-ynyl ester (chemical) up-regulates the activity of CHRM3 by chemical activation.
  Evidence (PMID 9224827; Cricetulus griseus, CHO cell): We investigated whether the allosteric modulators can also increase the affinity of receptors for their agonists. Twelve agonists and five allosteric modulators were tested in experiments on membranes of CHO cells that had been stably transfected with genes for the M1-M4 receptor subtypes. Affinities of agonists for the M1–M4 receptor subtypes were determined according to the ability of the agonist to inhibit [3H]NMS binding in the presence of 0.5 mM GTP; in this way, the low affinity binding of agonists was measured.The computed pKi and nH values are summarized in Table 2.
3. Oxotremorine (chemical) up-regulates the activity of CHRM3 by chemical activation.
  Evidence (PMID 9224827; Cricetulus griseus, CHO cell): We investigated whether the allosteric modulators can also increase the affinity of receptors for their agonists. Twelve agonists and five allosteric modulators were tested in experiments on membranes of CHO cells that had been stably transfected with genes for the M1-M4 receptor subtypes. Affinities of agonists for the M1–M4 receptor subtypes were determined according to the ability of the agonist to inhibit [3H]NMS binding in the presence of 0.5 mM GTP; in this way, the low affinity binding of agonists was measured.The computed pKi and nH values are summarized in Table 2.
4. acetylcholine (small molecule) up-regulates the activity of CHRM3 by chemical activation.
  Evidence (PMID 9224827; Cricetulus griseus, CHO cell): We investigated whether the allosteric modulators can also increase the affinity of receptors for their agonists. Twelve agonists and five allosteric modulators were tested in experiments on membranes of CHO cells that had been stably transfected with genes for the M1-M4 receptor subtypes. Affinities of agonists for the M1–M4 receptor subtypes were determined according to the ability of the agonist to inhibit [3H]NMS binding in the presence of 0.5 mM GTP; in this way, the low affinity binding of agonists was measured.The computed pKi and nH values are summarized in Table 2.
  Evidence (PMID 31160049; Homo sapiens, HEK-293A cell; Ligand-GPCR dataset): Here we systematically quantified ligand-induced interactions between 148 GPCRs and all 11 unique G alpha subunit C-termini. For each receptor, we probed chimeric G alpha subunit activation via a transforming growth factor-alpha (TGF alpha) shedding response in HEK293 cells lacking endogenous Gq/11- and G12/13- signaling.   We defined positive coupling if any member of the subfamily scored LogRAi ≥ -1 and negative coupling if all of the members scored LogRAi < -1 (Figure 3A-B). ROC analysis gives AUC = 0.78 (Figure S4A) when considering high-confidence known coupling data and suggested a threshold of LogRAi ≥ -1.0 for defining true couplings.   The score associated to this interaction has a LogRAi ≥ -1.0.
5. arecoline (chemical) up-regulates the activity of CHRM3 by chemical activation.
  Evidence (PMID 9224827; Cricetulus griseus, CHO cell): We investigated whether the allosteric modulators can also increase the affinity of receptors for their agonists. Twelve agonists and five allosteric modulators were tested in experiments on membranes of CHO cells that had been stably transfected with genes for the M1-M4 receptor subtypes. Affinities of agonists for the M1–M4 receptor subtypes were determined according to the ability of the agonist to inhibit [3H]NMS binding in the presence of 0.5 mM GTP; in this way, the low affinity binding of agonists was measured.The computed pKi and nH values are summarized in Table 2.
6. bethanechol (chemical) up-regulates the activity of CHRM3 by chemical activation.
  Evidence (PMID 9224827; Cricetulus griseus, CHO cell): We investigated whether the allosteric modulators can also increase the affinity of receptors for their agonists. Twelve agonists and five allosteric modulators were tested in experiments on membranes of CHO cells that had been stably transfected with genes for the M1-M4 receptor subtypes. Affinities of agonists for the M1–M4 receptor subtypes were determined according to the ability of the agonist to inhibit [3H]NMS binding in the presence of 0.5 mM GTP; in this way, the low affinity binding of agonists was measured.The computed pKi and nH values are summarized in Table 2.
7. carbachol (chemical) up-regulates the activity of CHRM3 by chemical activation.
  Evidence (PMID 9224827; Cricetulus griseus, CHO cell): We investigated whether the allosteric modulators can also increase the affinity of receptors for their agonists. Twelve agonists and five allosteric modulators were tested in experiments on membranes of CHO cells that had been stably transfected with genes for the M1-M4 receptor subtypes. Affinities of agonists for the M1–M4 receptor subtypes were determined according to the ability of the agonist to inhibit [3H]NMS binding in the presence of 0.5 mM GTP; in this way, the low affinity binding of agonists was measured.The computed pKi and nH values are summarized in Table 2.
8. furtrethonium (chemical) up-regulates the activity of CHRM3 by chemical activation.
  Evidence (PMID 9224827; Cricetulus griseus, CHO cell): We investigated whether the allosteric modulators can also increase the affinity of receptors for their agonists. Twelve agonists and five allosteric modulators were tested in experiments on membranes of CHO cells that had been stably transfected with genes for the M1-M4 receptor subtypes. Affinities of agonists for the M1–M4 receptor subtypes were determined according to the ability of the agonist to inhibit [3H]NMS binding in the presence of 0.5 mM GTP; in this way, the low affinity binding of agonists was measured.The computed pKi and nH values are summarized in Table 2.
9. oxotremorine M (chemical) up-regulates the activity of CHRM3 by chemical activation.
  Evidence (PMID 9224827; Cricetulus griseus, CHO cell): We investigated whether the allosteric modulators can also increase the affinity of receptors for their agonists. Twelve agonists and five allosteric modulators were tested in experiments on membranes of CHO cells that had been stably transfected with genes for the M1-M4 receptor subtypes. Affinities of agonists for the M1–M4 receptor subtypes were determined according to the ability of the agonist to inhibit [3H]NMS binding in the presence of 0.5 mM GTP; in this way, the low affinity binding of agonists was measured.The computed pKi and nH values are summarized in Table 2.
10. sabcomeline (chemical) up-regulates the activity of CHRM3 by chemical activation.
  Evidence (PMID 9399977; Rattus norvegicus): SB 202026 (R-(Z)-(+)-alpha-(methoxyimino)-1-azabicyclo[2.2.2] octane-3-acetonitrile) displaced [3H]-oxotremorine-M from muscarinic receptors in the rat brain with high affinity (IC50 = 14 nM), a potency similar to that of oxotremorine-M itself (IC50 = 13 nM), but exhibited low affinity for cholinergic nicotinic receptors and other neuroreceptors. In studies using cloned human muscarinic receptors, SB 202026 possessed approximately equal affinity in displacing [3H]-quinuclidinyl benzilate from all muscarinic receptor subtypes
11. trimethyl-[(5-methyl-2-furanyl)methyl]ammonium (chemical) up-regulates the activity of CHRM3 by chemical activation.
  Evidence (PMID 9224827; Cricetulus griseus): We investigated whether the allosteric modulators can also increase the affinity of receptors for their agonists. Twelve agonists and five allosteric modulators were tested in experiments on membranes of CHO cells that had been stably transfected with genes for the M1-M4 receptor subtypes. Affinities of agonists for the M1–M4 receptor subtypes were determined according to the ability of the agonist to inhibit [3H]NMS binding in the presence of 0.5 mM GTP; in this way, the low affinity binding of agonists was measured.The computed pKi and nH values are summarized in Table 2.
12. Hexocyclium (chemical) down-regulates the activity of CHRM3 by chemical inhibition.
  Evidence (PMID 2704370; Cricetulus griseus, CHO cell): In order to investigate the pharmacological properties of the individual muscarinic receptors, we have transfected each of these genes into Chinese hamster ovary cells (CHO-K1) and have established stable cell lines expressing each receptor. In the present study we have examined the antagonist binding properties of each muscarinic receptor. Antagonists were chosen that had previously been proposed to be selective for muscarinic receptor subtypes and included pirenzepine, AF-DX 116, methoctramine, dicyclomine, hexohydrodifenidol, hexahydrosiladifenidol, hexocyclium, and silahexocyclium.
13. aclidinium (chemical) down-regulates the activity of CHRM3 by chemical inhibition.
  Evidence (PMID 19653626; Homo sapiens): This compound is a potent muscarinic antagonist, with long duration of action in vivo, and was found to have a rapid hydrolysis in human plasma, minimizing the potential to induce class-related systemic side effects.
14. amitriptyline (chemical) down-regulates the activity of CHRM3 by chemical inhibition.
  Evidence (PMID 8100134; Cricetulus griseus): Antagonism of the five cloned human muscarinic cholinergic receptors expressed in CHO-K1 cells by antidepressants and antihistaminics. Competition between ['H]QNB and the antidepressant compounds (Table 1) showed that at the ml subtype the most potent drugs were amitriptyline > dothiepin > doxepin = nortriptyline; at the m2 receptor, amitriptyline > imipramine > nortriptyline = dothiepin; at the m3 recep- tor, amitriptyline > dothiepin > nortriptyline; at the m4 receptor, amitriptyline > dothiepin > doxepin = nortrip- tyline; and at the m5 receptor, amitriptyline > doxepin > imipramine.
15. atropine (chemical) down-regulates the activity of CHRM3 by chemical inhibition.
  Evidence (PMID 2704370; Cricetulus griseus, CHO cell): In order to investigate the pharmacological properties of the individual muscarinic receptors, we have transfected each of these genes into Chinese hamster ovary cells (CHO-K1) and have established stable cell lines expressing each receptor. In the present study we have examined the antagonist binding properties of each muscarinic receptor. Antagonists were chosen that had previously been proposed to be selective for muscarinic receptor subtypes and included pirenzepine, AF-DX 116, methoctramine, dicyclomine, hexohydrodifenidol, hexahydrosiladifenidol, hexocyclium, and silahexocyclium.
16. dothiepin (chemical) down-regulates the activity of CHRM3 by chemical inhibition.
  Evidence (PMID 8100134; Cricetulus griseus, CHO cell): Antagonism of the five cloned human muscarinic cholinergic receptors expressed in CHO-K1 cells by antidepressants and antihistaminics. Competition between ['H]QNB and the antidepressant compounds (Table 1) showed that at the ml subtype the most potent drugs were amitriptyline > dothiepin > doxepin = nortriptyline; at the m2 receptor, amitriptyline > imipramine > nortriptyline = dothiepin; at the m3 recep- tor, amitriptyline > dothiepin > nortriptyline; at the m4 receptor, amitriptyline > dothiepin > doxepin = nortrip- tyline; and at the m5 receptor, amitriptyline > doxepin > imipramine.
17. oxybutynin (chemical) down-regulates the activity of CHRM3 by chemical inhibition.
  Evidence (PMID 22243489; Cricetulus longicaudatus, CHO cell): Interestingly, unlike the methiodide 5, the tertiary amine 17 and to a lesser extent its (S)-eutomer preferentially block the M3 receptor subtype with respect to the M2, with an M3/M2 selectivity ratio slightly higher than those of oxybutynin and the conventional M3selective antagonist 4-DAMP.
18. pirenzepine (chemical) down-regulates the activity of CHRM3 by chemical inhibition.
  Evidence (PMID 2704370; Cricetulus griseus, CHO cell): In order to investigate the pharmacological properties of the individual muscarinic receptors, we have transfected each of these genes into Chinese hamster ovary cells (CHO-K1) and have established stable cell lines expressing each receptor. In the present study we have examined the antagonist binding properties of each muscarinic receptor. Antagonists were chosen that had previously been proposed to be selective for muscarinic receptor subtypes and included pirenzepine, AF-DX 116, methoctramine, dicyclomine, hexohydrodifenidol, hexahydrosiladifenidol, hexocyclium, and silahexocyclium.
19. solifenacin (chemical) down-regulates the activity of CHRM3 by chemical inhibition.
  Evidence (PMID 21524581; in vitro): The IC50 values for solifenacin, YM-46303, tiotropium bromide and ipratropium bromide were also determined for reference
20. tiotropium (chemical) down-regulates the activity of CHRM3 by chemical inhibition.
  Evidence (PMID 8441333; in vitro): A newly developed compound, Ba 679 BR (abbreviated Ba 679) proved to be a highly potent muscarinic antagonist in guinea pig tracheal rings. Its binding to human receptors (Hm1, Hm2, Hm3) was characterized by KD-values in the 10(-10) M concentration range.he drug showed "kinetic receptor subtype selectivity" by having a more rapid dissociation from Hm2 than from Hm1 and Hm3 receptors.